MNXR190310: 15-cis-phytoene:acceptor oxidoreductase (neurosporene-forming)

Reaction: 3 AH2 (MNXM1102421) + all-trans-neurosporene (MNXM1370532) = 15-cis-phytoene (MNXM1370262) + 3 A (MNXM35)
Not balanced or not checked.
Compounds:
- AH2 (MNXM1102421; seedM:cpd11610)
- all-trans-neurosporene (MNXM1370532; chebi:16833), C40H58, charge 0, SMILES CC(C)=CCC/C(C)=C/C=C/C(C)=C/C=C/C(C)=C/C=C/C=C(C)/C=C/C=C(\C)CC/C=C(\C)CCC=C(C)C
- 15-cis-phytoene (MNXM1370262; chebi:27787), C40H64, charge 0, SMILES CC(C)=CCC/C(C)=C/CC/C(C)=C/CC/C(C)=C/C=C\C=C(/C)CC/C=C(\C)CC/C=C(\C)CCC=C(C)C
- A (MNXM35; chebi:13193), H4*, charge 0, SMILES [H][*]([H])([H])[H]
EC numbers: 1.3.99.28 (phytoene desaturase (neurosporene-forming))

The same reaction in each source database:
- ModelSEED rxn16537 (15-cis-phytoene:acceptor oxidoreductase (neurosporene-forming); R09691): 15-cis-Phytoene + 3 A = Neurosporene + 3 AH2
